GPR137B
Organism: Homo sapiens
Identifier: O60478
Protein name: Integral membrane protein GPR137B

Regulation collected from pathway and interaction resources:
- hsa-miR-17-5p targets the mRNA of GPR137B [miRTarBase; PMID 19734348]

Intercellular roles and location: cell surface, extracellular, intracellular, plasma membrane transmembrane, receptor, transmembrane